dTDP-D-glucuronate:NAD+ oxidoreductase (decarboxylating)
KEGG reaction R11472

Equation:
dTDP-D-glucuronate + NAD+ <=> dTDP-4-oxo-alpha-D-xylose + CO2 + NADH + H+

Compounds:
  NAD+ (C00003, C21H28N7O14P2)
  NADH (C00004, C21H29N7O14P2)
  CO2 (C00011, CO2)
  H+ (C00080, H)
  dTDP-D-glucuronate (C06017, C16H24N2O17P2)
  dTDP-4-oxo-alpha-D-xylose (C21351, C15H22N2O15P2)

Substrate-product pairs:
  dTDP-D-glucuronate / dTDP-4-oxo-alpha-D-xylose (RC01812)

Pathways:
  Polyketide sugar unit biosynthesis (map00523)
  Biosynthesis of secondary metabolites (map01110)

Enzymes:
  (EC 1.1.1.-)

Orthologs:
  dTDP-alpha-D-glucuronic acid decarboxylase (calS9, atmS9, K21332)
